Cmtm3 (MGI:MGI:2447162)
GO-CAM causal activity model. Organism: Mus musculus.

Annotated activities:
- Cmtm3 acts causally upstream of or within blastocyst hatching [PMID 27869233]
- Cmtm3 acts causally upstream of or within positive regulation of B cell receptor signaling pathway [PMID 15196959]
- Cmtm3 has protein binding; input Mapk1; occurs in B cell [PMID 15196959]
- Cmtm3 has protein binding; input Btk; occurs in B cell [PMID 15196959]
- Cmtm3 has protein binding; input Blnk; occurs in B cell [PMID 15196959]
Other statements:
- Cmtm3 (located in cytoplasm) [PMID 15196959]
- Cmtm3 (located in nuclear membrane) [PMID 15196959]